Tetrahydrofolate interconversion in Campylobacter concisus (strain 13826)

Class: One-carbon metabolism

Member: Formate--tetrahydrofolate ligase, gene fhs (Ccon26_04790), UniProt A8Z6G1, EC 6.3.4.3
  (6S)-5,6,7,8-tetrahydrofolate + formate + ATP = (6R)-10-formyltetrahydrofolate + ADP + phosphate [RHEA:20221]
  Evidence for the pathway: by sequence model
Member: Bifunctional protein FolD, gene folD (Ccon26_05930), UniProt A7ZCH3, EC 1.5.1.5, 3.5.4.9
  (6R)-5,10-methylene-5,6,7,8-tetrahydrofolate + NADP(+) = (6R)-5,10-methenyltetrahydrofolate + NADPH [RHEA:22812]
  (6R)-5,10-methenyltetrahydrofolate + H2O = (6R)-10-formyltetrahydrofolate + H(+) [RHEA:23700]
  Function: Catalyzes the oxidation of 5,10-methylenetetrahydrofolate to 5,10-methenyltetrahydrofolate and then the hydrolysis of 5,10-methenyltetrahydrofolate to 10-formyltetrahydrofolate.
  Evidence for the pathway: by sequence model
Member: Serine hydroxymethyltransferase, gene glyA (Ccon26_16190), UniProt A7ZFA4, EC 2.1.2.1
  (6R)-5,10-methylene-5,6,7,8-tetrahydrofolate + glycine + H2O = (6S)-5,6,7,8-tetrahydrofolate + L-serine [RHEA:15481]
  Cofactors: pyridoxal 5'-phosphate
  Location: Cytoplasm
  Evidence for the pathway: by sequence model
